Regulon: SoxR regulon
Organism: Silicibacter TM1040
Source: RegPrecise 3
Regulator type: Transcription factor
Regulation mode: activator (repressor)
Size: 3 genes in 3 operons
Method: comparative genomics reconstruction; positions are relative to the first gene's start codon
Biological process: Superoxide stress response
Effector: Paraquat
Regulator family: MerR
Regulator locus tag: TM1040_3746
Regulog: SoxR - Rhodobacterales

Regulated operons:
- PF00903. Site: ATCTAAAGTGAGCTTGAGGA at -93 (score 5.8). Genes: PF00903 (TM1040_1863): Glyoxalase/bleomycin resistance protein/dioxygenase.
- PF00903. Site: AGCTAAAGTTAGGTTTAGAA at -62 (score 6.1). Genes: PF00903 (TM1040_3747): Glyoxalase/bleomycin resistance protein/dioxygenase.
- soxR. Site: TTCTAAACCTAACTTTAGCT at -103 (score 6.1). Genes: soxR (TM1040_3746): Redox-sensitive transcriptional activator, MerR family.
